RARRES2: innate immunity interactions
Curated in InnateDB. Organism: Homo sapiens.

- Cleavage reaction involving RARRES2 and CTSK (cleavage reaction; CTSK as enzyme, RARRES2 as enzyme target). enzymatic study, PMID 21715684
- Cleavage reaction involving RARRES2 and CTSL1 (cleavage reaction; CTSL1 as enzyme, RARRES2 as enzyme target). enzymatic study, PMID 21715684